SynGO synapse annotation of Ghrl
Organism: Rattus norvegicus
Type: Gene Ontology causal activity model
Rationale: Ghrelin is a peptide that acts on the GHS-R1a receptor in hippocampal neurons to induce synaptic potentiation. Fig.1: "Action of ghrelin on CA1 synaptic transmission. " Fig.2: "Pharmacological characterisation of the action of ghrelin on excitatory transmission in the CA1 hippocampal area. " - "We then verified that the ghrelin-induced potentiation occurred via the activation of GHS-R1a. For this, the effect of JMV2959, a selective GHS-R1a antagonist, was tested at a concentration which blocked the biological responses elicited by 10 nm ghrelin (Moulin et al., 2013). In the presence of JMV2959 (100 nm), the effect of ghrelin (10 nm) was completely blocked (F1,4372 = 1219, P < 0.001 when comparing ghrelin responses either in the absence or the presence of JMV2959; Figs 1A and 2A, respectively)." Fig.6: "Modulation of AMPA and NMDA receptor-mediated [Ca2+]i rises by JMV1843."- "As we found that GHS-R1a stimulation produced a strong potentiation of the glutamatergic AMPA receptor-mediated synaptic transmission in hippocampal slices, probably via postsynaptic mechanisms, we next evaluated whether GHS-R1a could directly modulate the activity of ionotropic glutamate receptors, i.e. AMPA/KA and NMDA receptors...This confirmed that ghrelin could modulate synaptic transmission by potentiating AMPA/KA receptor-associated physiological responses independently of NMDA receptor activation.". Experimental description: Abcam: Ghrelin (rat) (ab120231)

Annotated activities:
1. activity of Ghrl [cell-based assay, field potential recording, genetically encoded fluorescent electrophysiology assay, over expression analysis: PMID 26153524]
   part of: postsynaptic modulation of chemical synaptic transmission (occurs in Schaffer collateral - CA1 synapse) [PMID 26153524]

2. activity of Ghrl [cell-based assay, field potential recording, genetically encoded fluorescent electrophysiology assay, over expression analysis: PMID 26153524]
   part of: postsynaptic modulation of chemical synaptic transmission (occurs in glutamatergic synapse (part of hippocampal formation)) [PMID 26153524]

Gene products: Ghrl